Organism: Nostoc sp. (strain PCC 7120 / SAG 25.82 / UTEX 2576)

Sub-pathway: glutathione from L-cysteine and L-glutamate
Step 2 of 2: Glutathione synthetase, gene gshB (all3859), UniProt P45480, EC 6.3.2.3
  gamma-L-glutamyl-L-cysteine + glycine + ATP = glutathione + ADP + phosphate + H(+) [RHEA:13557]
  Cofactors: Mg(2+), Mn(2+)
  Evidence for the pathway: by sequence model

Pathway: glutathione biosynthesis (sulfur metabolism) in Nostoc sp. (strain PCC 7120 / SAG 25.82 / UTEX 2576).
